Rafoxanide (USAN/INN)
KEGG drug D05693

[Properties]
Formula: C19H11Cl2I2NO3
Exact mass: 624.8205
Mol weight: 626.01

[Efficacy]
Anthelmintic

[Comment]
Salicylanilide derivative

[Cross-references]
CAS: 22662-39-1
PubChem: 47207354
ChEBI: 234200
PDB-CCD: OX9[PDBj]
LigandBox: D05693
J-GLOBAL: J11.487A
